Errfi1 mouse PMID:22912762
GO-CAM causal activity model. Organism: Mus musculus.
Gene products: Errfi1

Activities:
1. activity of Errfi1 [PMID 22912762]
   occurs in: serum [PMID 22912762]
   is causally upstream of or within lipid metabolic process [PMID 22912762]
2. activity of Errfi1 [PMID 22912762]
   occurs in: serum [PMID 22912762]
   is causally upstream of or within cholesterol metabolic process [PMID 22912762]
3. activity of Errfi1 [PMID 22912762]
   occurs in: liver [PMID 22912762]
   is causally upstream of or within gene expression [PMID 22912762]
4. activity of Errfi1 [PMID 22912762]
   is causally upstream of or within cholesterol homeostasis [PMID 22912762]
5. activity of Errfi1 [PMID 22912762]
   is causally upstream of or within bile acid biosynthetic process [PMID 22912762]
6. activity of Errfi1 [PMID 22912762]
   is causally upstream of or within liver development [PMID 22912762]